Pathway figure: ULK/Atg1 redirects machinery used under vegetative conditions for stress-induced autophagy
Paper: Canonical and Noncanonical Functions of ULK/Atg1. Bo Wang, et al. Curr Opin Cell Biol. ;45:47-54. PMC5678971, Figure 1
Automatic matches of the figure's words to Homo sapiens gene names (unchecked): ATG13, ULK2, SEC16A, ATG101

Caption: ULK/Atg1 redirects machinery used under vegetative conditions for stress-induced autophagy. In yeast, the binding of Atg1 to Atg13 and the Atg11–Atg20–Atg24 complex facilitates the Cvt pathway under nutrient-rich conditions. Upon starvation, Atg1 forms an alternative complex that includes, Atg13 and Atg17–Atg29–Atg31 to induce autophagy. Depending on the stimulus, the cellular machineries involved in membrane nucleation and cargo sequestration are directed to the cargo or PAS by ULK/ATG1. Similarly, in mammals, ULK/ATG1 may exist in different complexes depending on the metabolic status of the cell. For example, the ULK/ATG1–SEC16A complex regulates ER-to-Golgi trafficking under normal growth conditions, while the ULK/ATG1–ATG13–FIP200–Atg101 complex induces autophagy in response to stress. It remains to be seen whether the redirection of COPII components that occurs in response to autophagy-inducing stimuli depends on ULK/ATG1.
